MNXR171124: reaction in the MetaNetX namespace

Reaction: trimethylamine (MNXM1094294) + succinate semialdehyde (MNXM172) + NAD(+) (MNXM8) + H2O (WATER) = NADH (MNXM10) + H(+) (MNXM1) + O2 (MNXM735438) + 4-(trimethylamino)butanoate (MNXM738927)
Mass and charge balanced.
Compounds:
- trimethylamine (MNXM1094294; chebi:58389), C3H10N, charge 1, SMILES C[NH+](C)C
- succinate semialdehyde (MNXM172; chebi:57706), C4H5O3, charge -1, SMILES O=CCCC(=O)[O-]
- NAD(+) (MNXM8; chebi:57540), C21H26N7O14P2, charge -1, SMILES NC(=O)C1=CC=C[N+]([C@@H]2O[C@H](COP(=O)([O-])OP(=O)([O-])OC[C@H]3O[C@@H](N4C=NC5=C4N=CN=C5N)[C@H](O)[C@@H]3O)[C@@H](O)[C@H]2O)=C1
- H2O (WATER; mnx:WATER), H2O, charge 0, SMILES [H]O[H]
- NADH (MNXM10; chebi:57945), C21H27N7O14P2, charge -2, SMILES NC(=O)C1=CN([C@@H]2O[C@H](COP(=O)([O-])OP(=O)([O-])OC[C@H]3O[C@@H](N4C=NC5=C4N=CN=C5N)[C@H](O)[C@@H]3O)[C@@H](O)[C@H]2O)C=CC1
- H(+) (MNXM1; mnx:PROTON), H, charge 1, SMILES [H+]
- O2 (MNXM735438; chebi:15379), O2, charge 0, SMILES O=O
- 4-(trimethylamino)butanoate (MNXM738927; chebi:16244), C7H15NO2, charge 0, SMILES C[N+](C)(C)CCCC(=O)[O-]

The same reaction in each source database:
- Rhea 58488: 4-(trimethylamino)butanoate + NADH + O2 + H(+) = succinate semialdehyde + trimethylamine + NAD(+) + H2O
